wogonin
Helicoverpa armigera, Comparative Toxicogenomics Database, MeSH C085514

Wogonin results in decreased cleavage of protein:
- CASP8 (PMID 28688942)

Interactions in context:
- wogonin inhibits the reaction [IL1B protein results in decreased expression of BCL2 protein] (PMID 28688942)
- wogonin inhibits the reaction [IL1B protein results in decreased expression of BCL2L1 protein] (PMID 28688942)
- wogonin inhibits the reaction [IL1B protein results in increased cleavage of CASP8 protein] (PMID 28688942)
- wogonin inhibits the reaction [IL1B protein results in increased cleavage of CASP9 protein] (PMID 28688942)

Effects on cell and tissue processes:
- wogonin inhibits the reaction [IL1B protein results in increased apoptotic process], in Chondrocytes (PMID 28688942)
- wogonin inhibits the reaction [IL1B protein results in increased negative regulation of mitotic cell cycle], in Chondrocytes (PMID 28688942)
- wogonin inhibits the reaction [IL1B protein results in increased reactive oxygen species biosynthetic process], in Chondrocytes (PMID 28688942)
